Pathway figure: Auxiliary Role of Heparin in Bone Regeneration and its Application in Bone Substitute Materials
Paper: The Auxiliary Role of Heparin in Bone Regeneration and its Application in Bone Substitute Materials. Jing Wang, et al. Front Bioeng Biotechnol. 2022;10:837172. PMC9133562, F3
Possible Homo sapiens genes, matched automatically to the figure's text: PDGFRA, PLG, MTOR
Possible Mus musculus genes, matched automatically to the figure's text: Pdgfra, ras, Plg, 106821731, st, Mtor

Caption: Platelet-derived growth factor (PDGF) signaling pathway in vivo. The PDGFR family includes PDGFRα and PDGFRβ. Activation of the receptor complex is associated with ligand binding leading to dimerization of PDGFRα and PDGFRβ forming homodimers or heterodimers. Ligands PDGF-C and D are secreted as inactive homodimers and require cleavage by tPA (PDGF-C), uPA (PDGF-D), or matriptase to be activated. PDGF-AA binds and activates only PDGFR-αα homodimers, while PDGF-BB can bind and activate PDGFR homodimers or heterodimers. PDGF-CC binds and activates PDGFR-αα and PDGFR-αβ. PDGF-DD activates PDGFR-ββ and, in some cases, PDGFR-αβ (). Upon activation, intracellular tyrosine kinase domains of PDGFR autophosphorylate activating intracellular signaling pathways such as the RAS-MAPK and P13K pathways.
